cisplatin-DNA adduct
Homo sapiens, Comparative Toxicogenomics Database, MeSH C057270

Cisplatin-DNA adduct results in increased activity of protein:
- MAP2K4 (PMID 21324906)

Interactions in context:
- CLDN3 protein results in increased abundance of cisplatin-DNA adduct (PMID 23053666)
- CLDN4 protein results in increased abundance of cisplatin-DNA adduct (PMID 23053666)
- ERCC4 mRNA results in decreased abundance of cisplatin-DNA adduct (PMID 21452186)
- ERCC5 mRNA results in decreased abundance of cisplatin-DNA adduct (PMID 21452186)
- ITGAV protein results in decreased abundance of cisplatin-DNA adduct (PMID 25594011)
- MIR98 mRNA affects the abundance of cisplatin-DNA adduct (PMID 27270317)
- [MIR98 mRNA affects the uptake of Cisplatin] which affects the abundance of cisplatin-DNA adduct (PMID 27270317)
- NEAT1 mRNA affects the abundance of cisplatin-DNA adduct (PMID 27270317)
- [NEAT1 mRNA affects the uptake of Cisplatin] which affects the abundance of cisplatin-DNA adduct (PMID 27270317)
- SLC31A1 protein affects the abundance of cisplatin-DNA adduct (PMID 27270317)
- [SLC31A1 protein affects the uptake of Cisplatin] which affects the abundance of cisplatin-DNA adduct (PMID 27270317)

Effects on cell and tissue processes:
- CEP 8983 promotes the reaction [[Cisplatin results in increased cellular response to DNA damage stimulus] which results in increased abundance of cisplatin-DNA adduct], in A549 Cells (PMID 23410825)
- [Cisplatin results in increased cellular response to DNA damage stimulus] which results in increased abundance of cisplatin-DNA adduct, in Lung, Cell Line, Tumor (PMID 23410825)
- [Cisplatin results in increased cellular response to DNA damage stimulus] which results in increased abundance of cisplatin-DNA adduct, in A549 Cells (PMID 23410825)
- N-(oxo-5,6-dihydrophenanthridin-2-yl)-N,N-dimethylacetamide hydrochloride promotes the reaction [[Cisplatin results in increased cellular response to DNA damage stimulus] which results in increased abundance of cisplatin-DNA adduct], in A549 Cells (PMID 23410825)
